L-leucine biosynthesis in Mannheimia succiniciproducens (strain KCTC 0769BP / MBEL55E)

Class: Amino-acid biosynthesis

Sub-pathway: L-leucine from 3-methyl-2-oxobutanoate
Step 2 of 4: 3-isopropylmalate dehydratase large subunit 1, gene leuC1 (MS0333), UniProt Q65VS0, EC 4.2.1.33
  (2R,3S)-3-isopropylmalate = (2S)-2-isopropylmalate [RHEA:32287]
  Cofactors: [4Fe-4S] cluster
  Function: Catalyzes the isomerization between 2-isopropylmalate and 3-isopropylmalate, via the formation of 2-isopropylmaleate.
  Evidence for the pathway: by sequence model
Step 2 of 4: 3-isopropylmalate dehydratase large subunit 2, gene leuC2 (MS0596), UniProt Q65V07, EC 4.2.1.33
  (2R,3S)-3-isopropylmalate = (2S)-2-isopropylmalate [RHEA:32287]
  Cofactors: [4Fe-4S] cluster
  Function: Catalyzes the isomerization between 2-isopropylmalate and 3-isopropylmalate, via the formation of 2-isopropylmaleate.
  Evidence for the pathway: by sequence model
Step 2 of 4: 3-isopropylmalate dehydratase small subunit 1, gene leuD1 (MS0334), UniProt Q65VR9, EC 4.2.1.33
  (2R,3S)-3-isopropylmalate = (2S)-2-isopropylmalate [RHEA:32287]
  Function: Catalyzes the isomerization between 2-isopropylmalate and 3-isopropylmalate, via the formation of 2-isopropylmaleate.
  Evidence for the pathway: by sequence model
Step 2 of 4: 3-isopropylmalate dehydratase small subunit 2, gene leuD2 (MS0595), UniProt Q65V08, EC 4.2.1.33
  (2R,3S)-3-isopropylmalate = (2S)-2-isopropylmalate [RHEA:32287]
  Function: Catalyzes the isomerization between 2-isopropylmalate and 3-isopropylmalate, via the formation of 2-isopropylmaleate.
  Evidence for the pathway: by sequence model
Step 3 of 4: 3-isopropylmalate dehydrogenase, gene leuB (MS0598), UniProt Q65V05, EC 1.1.1.85
  (2R,3S)-3-isopropylmalate + NAD(+) = 4-methyl-2-oxopentanoate + CO2 + NADH [RHEA:32271]
  Cofactors: Mg(2+), Mn(2+)
  Location: Cytoplasm
  Evidence for the pathway: by sequence model
